Organism: Homo sapiens
EC: 2.4.1.212
Location: Membrane; Multi-pass membrane protein (Probable)
General function: Involved in transferase activity, transferring hexosyl groups
Specific function: Plays a role in hyaluronan/hyaluronic acid (HA) synthesis. Also able to catalyze the synthesis of chito-oligosaccharide depending on the substrate.
Domains: Chitin_synth_2 (PF03142)

Reactions
UDP-alpha-N-acetyl-D-glucosamine + beta-D-glucuronosyl-(1->3)-N-acetyl-beta-D-glucosaminyl-(1->4)-(nascent hyaluronan) = Uridine 5'-diphosphate + N-acetyl-beta-D-glucosaminyl-(1->4)-beta-D-glucuronosyl-(1->3)-N-acetyl-beta-D-glucosaminyl-(1->4)-(nascent hyaluronan) (experimental data)
Uridine diphosphate glucuronic acid + N-acetyl-beta-D-glucosaminyl-(1->4)-beta-D-glucuronosyl-(1->3)-(nascent hyaluronan) = Uridine 5'-diphosphate + beta-D-glucuronosyl-(1->3)-N-acetyl-beta-D-glucosaminyl-(1->4)-beta-D-glucuronosyl-(1->3)-(nascent hyaluronan) (experimental data)

Pathways
hyaluronan biosynthesis

Associated metabolites
Magnesium; Uridine diphosphate-N-acetylglucosamine; Uridine 5'-diphosphate; Uridine diphosphate glucuronic acid; Hyaluronic acid

Gene Ontology
Biological process: negative regulation of fibroblast migration; hyaluronan biosynthetic process; cellular response to platelet-derived growth factor stimulus; carbohydrate metabolic process; cell adhesion; small molecule metabolic process
Cellular component: integral to plasma membrane
Function: transferase activity; transferase activity, transferring glycosyl groups; transferase activity, transferring hexosyl groups; catalytic activity
Molecular function: hyaluronan synthase activity

References
PMID 19369195, PMID 15057824, PMID 8651928, PMID 8798544

Protein: Hyaluronan synthase 1 (gene HAS1, UniProt Q92839, HMDBP01700, locus 19q13.4); also called HA synthase 1, HuHAS1, Hyaluronate synthase 1, Hyaluronic acid synthase 1